Pathway: riboflavin biosynthesis
Organism: Buchnera aphidicola subsp. Acyrthosiphon pisum (strain Tuc7)

Class: Cofactor biosynthesis

Sub-pathway: 2-hydroxy-3-oxobutyl phosphate from D-ribulose 5-phosphate
Step 1 of 1: 3,4-dihydroxy-2-butanone 4-phosphate synthase, gene ribB (BUAPTUC7_059), UniProt B8D6X1, EC 4.1.99.12
  D-ribulose 5-phosphate = (2S)-2-hydroxy-3-oxobutyl phosphate + formate + H(+) [RHEA:18457]
  Cofactors: Mg(2+), Mn(2+)
  Function: Catalyzes the conversion of D-ribulose 5-phosphate to formate and 3,4-dihydroxy-2-butanone 4-phosphate.
  Evidence for the pathway: by sequence model

Sub-pathway: riboflavin from 2-hydroxy-3-oxobutyl phosphate and 5-amino-6-(D-ribitylamino)uracil
Step 1 of 2: 6,7-dimethyl-8-ribityllumazine synthase, gene ribH (BUAPTUC7_453), UniProt B8D7Y8, EC 2.5.1.78
  (2S)-2-hydroxy-3-oxobutyl phosphate + 5-amino-6-(D-ribitylamino)uracil = 6,7-dimethyl-8-(1-D-ribityl)lumazine + phosphate + 2 H2O + H(+) [RHEA:26152]
  Evidence for the pathway: by sequence model
